Biosynthesis of amicoumacins D, amicoumacins E, lipoamides D, lipoamides E and 1 more in Bacillus  subtilis  fmb60 (part 2 of 10)

Organism: Bacillus  subtilis  fmb60 (NCBI taxon 1423)
Biosynthetic class: NRPS, Type I; PKS, Type I
Locus: LYMC01000002.1. Evidence linking the locus to the compound: Heterologous expression [doi:10.3390/molecules26071892, PMID 33810551]
Annotation: completeness complete, quality high, entry pending.

The predicted BGCs had seq. similarity with the BGC of B. subtilis subsp. inaquosorum KCTC 13,429 (91%) and the biosynthetic genes of xenocoumcin (28%). GenBank = OEI73253.1 - OEI73267.1

Compounds
- amicoumacins D: C21H28N2O7, 420.1900 Da; SMILES O=C1OC(C(CC(C)C)NC(C(C(C(CC2)NC2=O)O)O)=O)CC3=C1C(O)=CC=C3; structure evidence: NMR [doi:10.3390/molecules26071892]
- amicoumacins E: C26H34N2O9, 518.2300 Da; SMILES O=C1OC(C(CC(C)C)NC(C(C(C2NC(C)C(OC(C)=O)(C)C23)OC3=O)O)=O)CC4=C1C(O)=CC=C4; structure evidence: NMR [doi:10.3390/molecules26071892]
- lipoamides D: C17H32N2O4, 328.2400 Da; SMILES OC(C(CC(N)=O)NC(CCCCCCCCC(C)CC)=O)=O; structure evidence: NMR [doi:10.3390/molecules26071892]
- lipoamides E: C16H30N2O4, 314.2200 Da; SMILES OC(C(CC(N)=O)NC(CCCCCCCC(C)CC)=O)=O; structure evidence: NMR [doi:10.3390/molecules26071892]
- lipoamides F: C18H34N2O4, 342.2500 Da; SMILES OC(C(CC(N)=O)NC(CCCCCCCCCC(C)CC)=O)=O; structure evidence: NMR [doi:10.3390/molecules26071892]

- BG616_02120 (OEI73077.1): antitoxin endoai
- BG616_02125 (OEI73078.1): PemK family transcriptional regulator
- BG616_02130 (OEI73079.1): RsbT co-antagonist protein RsbRA
- BG616_02135 (OEI73080.1): RsbT antagonist protein RsbS
- BG616_02140 (OEI73081.1): serine/threonine protein kinase
- BG616_02145 (OEI73082.1): phosphoserine phosphatase. predicted role: other
- BG616_02150 (OEI73083.1): anti-anti-sigma factor
- BG616_02155 (OEI73084.1): anti-sigma B factor RsbW
- BG616_02160 (OEI73085.1): RNA polymerase sigma factor SigB
- BG616_02165 (OEI73086.1): phosphoserine phosphatase
- BG616_02170: hypothetical protein
- BG616_02175 (OEI76582.1): hypothetical protein
- BG616_02180 (OEI73087.1): EVE domain-containing protein
- BG616_02185 (OEI73088.1): MarR family transcriptional regulator. predicted role: regulatory
- BG616_02190 (OEI73089.1): RNA-binding transcriptional accessory protein
- BG616_02195 (OEI73090.1): hypothetical protein
- BG616_02200 (OEI73091.1): SprT family protein
- BG616_02240: GNAT family N-acetyltransferase
- BG616_02245 (OEI73092.1): hypothetical protein
- BG616_02250 (OEI73093.1): hypothetical protein
- BG616_02255 (OEI73094.1): hypothetical protein
- BG616_02260 (OEI73095.1): hypothetical protein
- BG616_02265 (OEI73096.1): hypothetical protein
- BG616_02270: hypothetical protein
- BG616_02275 (OEI73097.1): general stress protein
- BG616_02280 (OEI73098.1): hypothetical protein
- BG616_02285: glutamine amidotransferase
- BG616_02290 (OEI73099.1): dihydrodipicolinate synthase family protein
- BG616_02295 (OEI76583.1): transporter. predicted role: transport
- BG616_02300 (OEI73100.1): LysR family transcriptional regulator. predicted role: regulatory
- BG616_02305 (OEI73101.1): sulfurase
- BG616_02310 (OEI73102.1): lysine transporter LysE. predicted role: transport
- BG616_02315 (OEI73103.1): hypothetical protein
- BG616_02320 (OEI73104.1): class D sortase
- BG616_02325 (OEI73105.1): cold-shock protein. predicted role: regulatory
- BG616_02330 (OEI73106.1): hypothetical protein. predicted role: transport
- BG616_02335 (OEI73107.1): transcriptional regulator. predicted role: regulatory
- BG616_02340 (OEI73108.1): transporter. predicted role: transport
- BG616_02345 (OEI73109.1): AraC family transcriptional regulator
- BG616_02350 (OEI73110.1): GntR family transcriptional regulator. predicted role: biosynthetic, additional; domain order Aminotran_1_2
- BG616_02355 (OEI73111.1): MFS transporter
- BG616_02360 (OEI73112.1): hypothetical protein
- BG616_02365 (OEI73113.1): hypothetical protein
- BG616_02370 (OEI76584.1): hypothetical protein
- BG616_02375 (OEI73114.1): transporter. predicted role: transport
- BG616_02380 (OEI73115.1): GntR family transcriptional regulator. predicted role: biosynthetic, additional; domain order Aminotran_1_2
- BG616_02385 (OEI73116.1): hypothetical protein
- BG616_02390 (OEI73117.1): hydrolase
- BG616_02395 (OEI73118.1): transcriptional regulator. predicted role: regulatory
- BG616_02400 (OEI73119.1): hypothetical protein
- BG616_02405 (OEI73120.1): MFS transporter. predicted role: transport
- BG616_02410 (OEI73121.1): TetR family transcriptional regulator. predicted role: regulatory
- BG616_02415 (OEI73122.1): hypothetical protein
- BG616_02420: transcriptional regulator
- BG616_02425 (OEI73123.1): arsenic transporter
- BG616_02430 (OEI73124.1): GNAT family N-acetyltransferase
- BG616_02435 (OEI73125.1): hypothetical protein. predicted role: transport
- BG616_02440 (OEI73126.1): GntR family transcriptional regulator. predicted role: biosynthetic, additional; domain order Aminotran_1_2
- BG616_02445 (OEI73127.1): hypothetical protein
- BG616_02450 (OEI73128.1): transcriptional regulator
- BG616_02455 (OEI73129.1): hypothetical protein. predicted role: biosynthetic, additional
- BG616_02460 (OEI73130.1): hypothetical protein
- BG616_02465 (OEI73131.1): histidine kinase. predicted role: regulatory
- BG616_02470 (OEI73132.1): DNA-binding response regulator. predicted role: regulatory
- BG616_02475 (OEI73133.1): hypothetical protein. predicted role: biosynthetic, additional
- BG616_02480 (OEI73134.1): carboxylesterase. predicted role: biosynthetic, additional; domains PF00561, Abhydrolase_6
- BG616_02485 (OEI73135.1): GntR family transcriptional regulator. predicted role: biosynthetic, additional; domain order Aminotran_1_2
- BG616_02490 (OEI73136.1): azaleucine resistance protein AzlC
- BG616_02495 (OEI73137.1): branched-chain amino acid transporter AzlD
- BG616_02500 (OEI73138.1): branched-chain amino acid transport system II carrier protein
- BG616_02505 (OEI73139.1): hypothetical protein
- BG616_02510 (OEI73140.1): hypothetical protein
- BG616_02515 (OEI73141.1): GntR family transcriptional regulator. predicted role: regulatory
- BG616_02520 (OEI73142.1): hypothetical protein
- BG616_02525 (OEI73143.1): hypothetical protein
- BG616_02530 (OEI73144.1): transporter
- BG616_02535 (OEI73145.1): NAD(P)H nitroreductase. predicted role: biosynthetic, additional; domains PF00881
- BG616_02540 (OEI73146.1): ring-cleaving dioxygenase
- BG616_02545 (OEI73147.1): oxidoreductase
- BG616_02550 (OEI73148.1): thiol reductase thioredoxin
- BG616_02555 (OEI73149.1): hypothetical protein
- BG616_02560 (OEI73150.1): hypothetical protein
- BG616_02565 (OEI73151.1): spore gernimation protein
- BG616_02570 (OEI73152.1): hypothetical protein
- BG616_02575 (OEI73153.1): hypothetical protein
- BG616_02580 (OEI73154.1): spore coat protein
- BG616_02585 (OEI73155.1): hypothetical protein
- BG616_02590 (OEI73156.1): hypothetical protein
- BG616_02595 (OEI73157.1): TetR family transcriptional regulator. predicted role: regulatory
- BG616_02600 (OEI73158.1): hypothetical protein
- BG616_02605 (OEI73159.1): GNAT family N-acetyltransferase
- BG616_02610 (OEI73160.1): elongation factor 3. predicted role: transport
- BG616_02615 (OEI73161.1): amino acid permease. predicted role: biosynthetic, additional
- BG616_02620 (OEI73162.1): damage-inducible protein DinB. predicted role: other
- BG616_02625 (OEI76585.1): MarR family transcriptional regulator. predicted role: regulatory
- BG616_02630 (OEI73163.1): hypothetical protein. predicted role: biosynthetic, additional
- BG616_02635 (OEI73164.1): NAD(P)H nitroreductase. predicted role: biosynthetic, additional; domains PF00881
- BG616_02640 (OEI73165.1): transcriptional regulator. predicted role: regulatory
- BG616_02645 (OEI73166.1): Bcr/CflA family drug resistance efflux transporter. predicted role: transport
- BG616_02650 (OEI73167.1): hypothetical protein
- BG616_02655 (OEI73168.1): GntR family transcriptional regulator. predicted role: regulatory
- BG616_02660 (OEI73169.1): sporulation protein
- BG616_02665 (OEI73170.1): UDP-glucosyltransferase. predicted role: biosynthetic, additional; domains MGT
- BG616_02670 (OEI73171.1): hypothetical protein
- BG616_02675 (OEI73172.1): alkaline phosphatase
- BG616_02680 (OEI73173.1): hypothetical protein
- BG616_02685 (OEI73174.1): DUF4944 domain-containing protein
- BG616_02690 (OEI73175.1): GNAT family N-acetyltransferase
- BG616_02695 (OEI73176.1): hypothetical protein
- BG616_02700 (OEI73177.1): hypothetical protein
- BG616_02705 (OEI73178.1): MFS transporter. predicted role: transport
- BG616_02710 (OEI73179.1): PTS sugar transporter subunit IIB
- BG616_02715 (OEI73180.1): PTS dihydroxyacetone transporter
- BG616_02720 (OEI73181.1): PTS system, cellobiose-specific IIC component
- BG616_02725 (OEI73182.1): 6-phospho-beta-glucosidase
- BG616_02730 (OEI73183.1): GntR family transcriptional regulator. predicted role: regulatory
- BG616_02735 (OEI73184.1): fructokinase. predicted role: other
- BG616_02740 (OEI73185.1): mannose-6-phosphate isomerase
- BG616_02745 (OEI73186.1): beta-mannosidase
- BG616_02750: catalase
- BG616_02790 (OEI73187.1): thiamine-phosphate kinase
- BG616_02795 (OEI73188.1): tRNA (adenosine(37)-N6)-threonylcarbamoyltransferase complex ATPase subunit type 1 TsaE
- BG616_02800 (OEI73189.1): tRNA (adenosine(37)-N6)-threonylcarbamoyltransferase complex dimerization subunit type 1 TsaB
- BG616_02805 (OEI73190.1): ribosomal-protein-alanine N-acetyltransferase
- BG616_02810 (OEI73191.1): tRNA (adenosine(37)-N6)-threonylcarbamoyltransferase complex transferase subunit TsaD
- BG616_02815 (OEI73192.1): multidrug ABC transporter ATP-binding protein. predicted role: transport
- BG616_02820 (OEI73193.1): molybdenum cofactor biosynthesis protein C
- BG616_02825 (OEI73194.1): redox-sensing transcriptional repressor Rex
- BG616_02830 (OEI73195.1): preprotein translocase subunit TatA
- BG616_02835 (OEI73196.1): twin arginine-targeting protein translocase TatC
- BG616_02840 (OEI73197.1): hypothetical protein
- BG616_02845 (OEI73198.1): peptidase. predicted role: biosynthetic, additional; domains Abi
- BG616_02850 (OEI73199.1): co-chaperone GroES
- BG616_02855 (OEI73200.1): chaperonin GroL. predicted role: other
- BG616_02860 (OEI73201.1): hypothetical protein
- BG616_02865 (OEI73202.1): transcriptional regulator
- BG616_02870 (OEI76586.1): alcohol dehydrogenase. predicted role: biosynthetic, additional; domain order PKS_ER
- BG616_02875 (OEI73203.1): MFS transporter
- BG616_02880 (OEI73204.1): sugar kinase. predicted role: biosynthetic, additional
- BG616_02885 (OEI73205.1): phage shock protein A
- BG616_02890 (OEI73206.1): hypothetical protein
- BG616_02895: hypothetical protein
- BG616_02900 (OEI73207.1): hypothetical protein
- BG616_02905 (OEI73208.1): hypothetical protein
- BG616_02910 (OEI73209.1): MFS transporter. predicted role: transport
- BG616_02915 (OEI73210.1): butanediol dehydrogenase. predicted role: biosynthetic, additional; domain order PKS_ER
- BG616_02920 (OEI76587.1): hypothetical protein
- BG616_02925 (OEI73211.1): hypothetical protein
- BG616_02930: hypothetical protein
- BG616_02935 (OEI73212.1): hypothetical protein
- BG616_02940 (OEI73213.1): alpha/beta hydrolase. predicted role: biosynthetic, additional; domains PF00561, Abhydrolase_6
- BG616_02945 (OEI73214.1): copper oxidase
- BG616_02950 (OEI73215.1): GABA permease. predicted role: biosynthetic, additional
- BG616_02955: hypothetical protein
- BG616_02960 (OEI73216.1): transporter
- BG616_02965 (OEI73217.1): AAA family ATPase
- BG616_02970 (OEI73218.1): hypothetical protein
- BG616_02975 (OEI73219.1): hypothetical protein
- BG616_02980 (OEI73220.1): glutamine-hydrolyzing GMP synthase. predicted role: biosynthetic, additional
- BG616_02985 (OEI73221.1): RNA polymerase. predicted role: regulatory
- BG616_02990 (OEI73222.1): hypothetical protein
- BG616_02995 (OEI73223.1): guanine permease
- BG616_03000 (OEI73224.1): hypothetical protein
- BG616_03005 (OEI73225.1): hypothetical protein
- BG616_03010 (OEI73226.1): hypothetical protein
- BG616_03015 (OEI73227.1): hypothetical protein
- BG616_03020 (OEI73228.1): 5-(carboxyamino)imidazole ribonucleotide mutase
- BG616_03025 (OEI73229.1): 5-(carboxyamino)imidazole ribonucleotide synthase. predicted role: biosynthetic, additional; domains ATP-grasp, Dala_Dala_lig_C
- BG616_03030 (OEI73230.1): adenylosuccinate lyase. predicted role: biosynthetic, additional
- BG616_03035 (OEI73231.1): phosphoribosylaminoimidazolesuccinocarboxamide synthase
- BG616_03040 (OEI73232.1): phosphoribosylformylglycinamidine synthase subunit PurS
- BG616_03045 (OEI73233.1): phosphoribosylformylglycinamidine synthase I
- BG616_03050 (OEI73234.1): phosphoribosylformylglycinamidine synthase II
- BG616_03055 (OEI73235.1): amidophosphoribosyltransferase. predicted role: biosynthetic, additional; domains GATase_7
- BG616_03060 (OEI73236.1): phosphoribosylformylglycinamidine cyclo-ligase
- BG616_03065 (OEI73237.1): phosphoribosylglycinamide formyltransferase. predicted role: biosynthetic, additional; domain order F
- BG616_03070 (OEI73238.1): bifunctional phosphoribosylaminoimidazolecarboxamide formyltransferase/IMP cyclohydrolase
- BG616_03075 (OEI73239.1): phosphoribosylamine--glycine ligase. predicted role: biosynthetic, additional; domains ATP-grasp_3, ATP-grasp
- BG616_03080 (OEI73240.1): AsnC family transcriptional regulator. predicted role: regulatory
- BG616_03085 (OEI73241.1): amino acid permease. predicted role: biosynthetic, additional
- BG616_03090 (OEI73242.1): hypothetical protein
- BG616_03095 (OEI73243.1): adenosine deaminase
- BG616_03100 (OEI73244.1): lipoprotein YerB
- BG616_03105 (OEI73245.1): hypothetical protein
- BG616_03110 (OEI73246.1): hypothetical protein
- BG616_03115 (OEI73247.1): hypothetical protein
- BG616_03120 (OEI73248.1): geranylgeranylglyceryl/heptaprenylglyceryl phosphate synthase
- BG616_03125 (OEI73249.1): ATP-dependent DNA helicase PcrA
- ligA (BG616_03130, OEI73250.1): DNA ligase (NAD(+)) LigA
- BG616_03135 (OEI73251.1): hypothetical protein
- BG616_03140 (OEI73252.1): MFS transporter. predicted role: transport
- BG616_03145 (OEI73253.1): non-ribosomal peptide synthetase. predicted role: biosynthetic; domain order Condensation_Starter - AMP-binding - PCP - Epimerization - TIGR01720
- BG616_03150 (OEI73254.1): serine hydrolase. predicted role: biosynthetic, additional
- BG616_03155 (OEI73255.1): hypothetical protein
- BG616_03160 (OEI73256.1): thioesterase. predicted role: biosynthetic, additional; domain order Thioesterase
- BG616_03165 (OEI73257.1): 3-hydroxybutyryl-CoA dehydrogenase. predicted role: biosynthetic, additional
- BG616_03170 (OEI73258.1): hypothetical protein. predicted role: biosynthetic, additional; domain order FkbH
- BG616_03175 (OEI73259.1): acyl carrier protein. predicted role: biosynthetic, additional; domain order PP-binding
- BG616_03180 (OEI73260.1): acyl-CoA dehydrogenase. predicted role: biosynthetic, additional; domains Acyl-CoA_dh_N, Acyl-CoA_dh_M, Acyl-CoA_dh_1
- BG616_03185 (OEI73261.1): non-ribosomal peptide synthetase. predicted role: biosynthetic; domain order NRPS-COM_Nterm - Condensation_DCL - AMP-binding - PCP - PKS_KS(Hybrid-KS) - PKS_AT - PKS_KR - PCP - Condensation_LCL
- BG616_03190 (OEI73262.1): non-ribosomal peptide synthetase. predicted role: biosynthetic; domain order AMP-binding - PCP
- BG616_03195 (OEI73263.1): polyketide synthase. predicted role: biosynthetic; domain order PKS_KS(Hybrid-KS) - PKS_AT - PKS_KR - PP-binding
- BG616_03200: polyketide synthase. predicted role: biosynthetic; domain order PKS_KS(Hybrid-KS) - PKS_AT
- BG616_03205 (OEI73264.1): polyketide synthase. predicted role: biosynthetic; domain order PKS_KS(Hybrid-KS) - PKS_AT - PCP - Condensation_LCL - FkbH - PCP
- BG616_03210 (OEI73265.1): hypothetical protein. predicted role: biosynthetic, additional; domains APH
- BG616_03215 (OEI73266.1): alkaline phosphatase
- BG616_03220 (OEI73267.1): methyltransferase
- BG616_03225 (OEI73268.1): sodium/proline symporter
- BG616_03230 (OEI73269.1): asparaginyl/glutamyl-tRNA amidotransferase subunit C
- gatA (BG616_03235, OEI73270.1): aspartyl/glutamyl-tRNA amidotransferase subunit A. predicted role: biosynthetic, additional
- BG616_03240 (OEI73271.1): aspartyl/glutamyl-tRNA amidotransferase subunit B
- BG616_03245 (OEI73272.1): TetR family transcriptional regulator. predicted role: regulatory
- BG616_03250 (OEI73273.1): Swarming motility protein SwrC. predicted role: transport
- BG616_03255 (OEI73274.1): diacylglycerol kinase
- BG616_03260 (OEI73275.1): 23S rRNA (uracil-5-)-methyltransferase RumA
- BG616_03265 (OEI73276.1): hypothetical protein
- BG616_03270 (OEI76588.1): aspartate phosphatase
- BG616_03275: hypothetical protein
- BG616_03280: hypothetical protein
- BG616_03285 (OEI73277.1): hypothetical protein
- BG616_03290 (OEI73278.1): hypothetical protein
- BG616_03295 (OEI73279.1): hypothetical protein
- BG616_03300 (OEI73280.1): hypothetical protein
- BG616_03305 (OEI73281.1): hypothetical protein
- BG616_03310 (OEI73282.1): hypothetical protein
- BG616_03315 (OEI73283.1): hypothetical protein
- BG616_03320 (OEI73284.1): aspartate phosphatase
- BG616_03325 (OEI73285.1): phosphatase RapH inhibitor
- BG616_03330 (OEI73286.1): hypothetical protein
- BG616_03335 (OEI73287.1): spore coat protein
- BG616_03340 (OEI73288.1): TetR family transcriptional regulator. predicted role: regulatory
- BG616_03345 (OEI73289.1): hypothetical protein
- BG616_03350 (OEI73290.1): ergot alkaloid biosynthesis protein. predicted role: other
- BG616_03355 (OEI73291.1): spore coat protein CotJA
- BG616_03360 (OEI73292.1): spore coat protein CotJB
- BG616_03365 (OEI73293.1): spore coat protein CotJC
- BG616_03370 (OEI73294.1): GNAT family N-acetyltransferase
- BG616_03375 (OEI73295.1): hypothetical protein
- BG616_03380 (OEI73296.1): hypothetical protein
- BG616_03385 (OEI73297.1): two-component sensor histidine kinase
- BG616_03390 (OEI73298.1): DNA-binding response regulator. predicted role: regulatory
- BG616_03395 (OEI73299.1): sugar ABC transporter substrate-binding protein. predicted role: biosynthetic, additional
- BG616_03400 (OEI76589.1): ABC transporter permease. predicted role: transport
- BG616_03405 (OEI73300.1): ABC transporter permease. predicted role: transport
- BG616_03410 (OEI73301.1): rhamnogalacturonyl hydrolase
- BG616_03415 (OEI73302.1): AraC family transcriptional regulator. predicted role: regulatory
- BG616_03420 (OEI73303.1): rhamnogalacturonan acetylesterase
- BG616_03425 (OEI73304.1): hypothetical protein
- BG616_03430 (OEI73305.1): hypothetical protein
- BG616_03435 (OEI73306.1): rhamnogalacturonate lyase
- BG616_03440 (OEI73307.1): rhamnogalacturonate lyase
- BG616_03445 (OEI73308.1): rhamnogalacturonan acetylesterase
- BG616_03450 (OEI73309.1): beta-galactosidase
- BG616_03455 (OEI73310.1): hypothetical protein
- BG616_03460 (OEI73311.1): hypothetical protein. predicted role: biosynthetic, additional
- BG616_03465: protein lplB. predicted role: transport
- BG616_03470 (OEI73312.1): ABC transporter permease. predicted role: transport
- BG616_03475 (OEI73313.1): alpha-glucosidase/alpha-galactosidase
- BG616_03480 (OEI73314.1): hypothetical protein
- BG616_03485 (OEI73315.1): monooxygenase
- BG616_03490 (OEI73316.1): hypothetical protein
- BG616_03495 (OEI73317.1): hypothetical protein
- BG616_03500 (OEI73318.1): sulfate transporter
- BG616_03505 (OEI73319.1): DUF2292 domain-containing protein
- BG616_03510 (OEI73320.1): hypothetical protein
- BG616_03515: hypothetical protein
- BG616_03520 (OEI73321.1): hypothetical protein
- BG616_03525 (OEI73322.1): NADPH--cytochrome reductase. predicted role: biosynthetic, additional; domains p450
- BG616_03530 (OEI76590.1): glycerol phosphate lipoteichoic acid synthase
- BG616_03535 (OEI73323.1): glucose-1-phosphate cytidylyltransferase. predicted role: biosynthetic, additional; domains NTP_transf_3
- BG616_03540 (OEI73324.1): sugar dehydratase. predicted role: biosynthetic, additional; domain order NAD_binding_4
- BG616_03545 (OEI73325.1): hypothetical protein
- BG616_03550 (OEI73326.1): glycosyltransferase. predicted role: biosynthetic, additional; domains Glycos_transf_2
- BG616_03555 (OEI73327.1): hypothetical protein
- BG616_03560 (OEI73328.1): Fosmidomycin resistance protein. predicted role: transport
- BG616_03565 (OEI73329.1): noncanonical pyrimidine nucleotidase, YjjG family. predicted role: biosynthetic, additional
- BG616_03570 (OEI73330.1): amino acid permease. predicted role: biosynthetic, additional
- BG616_03575 (OEI73331.1): aldehyde dehydrogenase. predicted role: biosynthetic, additional; domains Aldedh
- BG616_03580 (OEI73332.1): chemotaxis protein
- BG616_03585 (OEI73333.1): multidrug ABC transporter ATP-binding protein. predicted role: transport
- BG616_03590 (OEI73334.1): hypothetical protein
- BG616_03595 (OEI73335.1): MerR family transcriptional regulator. predicted role: regulatory
- BG616_03600 (OEI73336.1): MFS transporter. predicted role: transport
- BG616_03605 (OEI73337.1): heme ABC transporter ATP-binding protein. predicted role: transport
- BG616_03610 (OEI73338.1): RNA helicase. predicted role: other
- BG616_03615 (OEI73339.1): GNAT family N-acetyltransferase
- BG616_03620 (OEI73340.1): NADP-dependent oxidoreductase. predicted role: biosynthetic, additional; domain order PKS_ER
- fecE (BG616_03625, OEI73341.1): iron-dicitrate transporter ATP-binding subunit. predicted role: transport
- fecD (BG616_03630, OEI73342.1): iron-dicitrate transporter subunit FecD. predicted role: transport
- BG616_03635 (OEI73343.1): iron-siderophore ABC transporter permease. predicted role: transport
- BG616_03640 (OEI73344.1): iron citrate ABC transporter substrate-binding protein. predicted role: transport
- BG616_03645 (OEI73345.1): hypothetical protein
- BG616_03650 (OEI73346.1): general stress protein
- BG616_03655 (OEI73347.1): pectate lyase
- BG616_03660 (OEI73348.1): anion permease
- BG616_03665 (OEI73349.1): histidine kinase
- BG616_03670 (OEI73350.1): transcriptional regulator. predicted role: regulatory
- BG616_03675 (OEI73351.1): hypothetical protein
- BG616_03680: hypothetical protein
- BG616_03685 (OEI73352.1): citrate transporter
- BG616_03690 (OEI73353.1): MBL fold metallo-hydrolase. predicted role: biosynthetic, additional
- BG616_03695 (OEI73354.1): nitric oxide synthase
- BG616_03700 (OEI73355.1): acylphosphatase
- BG616_03705 (OEI73356.1): hypothetical protein
- BG616_03710 (OEI73357.1): DUF2639 domain-containing protein
- BG616_03715 (OEI73358.1): hypothetical protein
- BG616_03720 (OEI73359.1): hypothetical protein
- BG616_03725 (OEI73360.1): type I methionyl aminopeptidase. predicted role: biosynthetic, additional
- BG616_03730 (OEI73361.1): PTS sugar transporter. predicted role: biosynthetic, additional
- BG616_03735 (OEI73362.1): glycerol phosphate lipoteichoic acid synthase
- BG616_03740 (OEI73363.1): hypothetical protein
- BG616_03745 (OEI73364.1): amino acid carrier protein. predicted role: biosynthetic, additional
- BG616_03750 (OEI73365.1): hypothetical protein
- BG616_03755 (OEI73366.1): trehalose permease IIC protein
- BG616_03760 (OEI73367.1): alpha,alpha-phosphotrehalase. predicted role: biosynthetic, additional; domains Alpha-amylase
- BG616_03765 (OEI73368.1): trehalose operon repressor. predicted role: regulatory
- BG616_03770 (OEI73369.1): NAD(P)H-dependent oxidoreductase. predicted role: biosynthetic, additional; domains PF00881
- cpdB (BG616_03775, OEI73370.1): 2',3'-cyclic-nucleotide 2'-phosphodiesterase. predicted role: biosynthetic, additional
- BG616_03780 (OEI73371.1): protease
- BG616_03785: MFS transporter
- BG616_03790 (OEI73372.1): hypothetical protein
- BG616_03795 (OEI73373.1): phosphotyrosine protein phosphatase
- BG616_03800 (OEI73374.1): hypothetical protein
- BG616_03805: ribonuclease
- BG616_03810 (OEI73375.1): hypothetical protein
- BG616_03815 (OEI73376.1): MFS transporter. predicted role: transport
- BG616_03820 (OEI73377.1): hypothetical protein
- BG616_03825 (OEI73378.1): calcium/proton exchanger
- BG616_03830 (OEI73379.1): hypothetical protein
- BG616_03835 (OEI73380.1): mechanosensitive ion channel protein MscS
- BG616_03840 (OEI73381.1): radical SAM/CxCxxxxC motif protein YfkAB. predicted role: biosynthetic, additional; domains PF04055, Fer4_12
- BG616_03845 (OEI73382.1): hypothetical protein
- BG616_03850 (OEI73383.1): delta-lactam-biosynthetic de-N-acetylase. predicted role: biosynthetic, additional
- BG616_03855 (OEI73384.1): 6-phosphogluconate dehydrogenase. predicted role: biosynthetic, additional; domains 2-Hacid_dh_C
- BG616_03860 (OEI73385.1): magnesium and cobalt transport protein CorA
- BG616_03865 (OEI73386.1): DNA-3-methyladenine glycosylase
- BG616_03870 (OEI73387.1): 23S rRNA (uracil-5-)-methyltransferase RumA
- BG616_03875 (OEI73388.1): hypothetical protein
- BG616_03880 (OEI76591.1): tRNA-dihydrouridine synthase
- BG616_03885 (OEI73389.1): hypothetical protein
- BG616_03890 (OEI73390.1): hypothetical protein
- BG616_03895 (OEI73391.1): pyruvate dehydrogenase (acetyl-transferring) E1 component subunit alpha. predicted role: biosynthetic, additional; domains TPP_enzyme_C
- BG616_03900 (OEI73392.1): pyruvate dehydrogenase. predicted role: biosynthetic, additional
- BG616_03905 (OEI73393.1): branched-chain alpha-keto acid dehydrogenase subunit E2
- BG616_03910 (OEI73394.1): dihydrolipoyl dehydrogenase. predicted role: biosynthetic, additional; domains Pyr_redox_2
- BG616_03915 (OEI73395.1): sigma-54-dependent Fis family transcriptional regulator. predicted role: regulatory
- BG616_03920 (OEI73396.1): small, acid-soluble spore protein, H family
- BG616_03925 (OEI73397.1): hypothetical protein
- BG616_03930 (OEI73398.1): hypothetical protein
- BG616_03935 (OEI73399.1): hypothetical protein
- BG616_03940 (OEI73400.1): hypothetical protein
- BG616_03945 (OEI73401.1): hypothetical protein
- BG616_03950 (OEI73402.1): 6-phospho-alpha-glucosidase
- BG616_03955 (OEI73403.1): RpiR family transcriptional regulator
- BG616_03960 (OEI73404.1): PTS alpha-glucoside transporter subunit IIBC. predicted role: biosynthetic, additional
- BG616_03965 (OEI73405.1): ABC transporter ATP-binding protein. predicted role: transport
- BG616_03970 (OEI73406.1): multidrug ABC transporter ATP-binding protein. predicted role: transport
- BG616_03975 (OEI73407.1): oxidoreductase
- BG616_03980 (OEI73408.1): glyoxalase
- BG616_03985 (OEI76592.1): two-component sensor histidine kinase. predicted role: regulatory
- BG616_03990 (OEI73409.1): DNA-binding response regulator. predicted role: regulatory
- BG616_03995 (OEI73410.1): export ABC transporter ATP-binding protein. predicted role: transport
- BG616_04000 (OEI73411.1): ABC transporter permease. predicted role: transport
- BG616_04005 (OEI73412.1): ABC transporter permease
- BG616_04010 (OEI73413.1): PadR family transcriptional regulator. predicted role: regulatory
- BG616_04015 (OEI73414.1): acyltransferase
- BG616_04020 (OEI73415.1): TetR family transcriptional regulator. predicted role: regulatory
- BG616_04025 (OEI73416.1): MFS transporter. predicted role: transport
- BG616_04030 (OEI73417.1): metal-dependent hydrolase
- BG616_04035 (OEI73418.1): MFS transporter. predicted role: transport
- BG616_04040 (OEI73419.1): MarR family transcriptional regulator. predicted role: regulatory
- BG616_04045 (OEI73420.1): phosphatidylglycerol lysyltransferase. predicted role: resistance; domain order LPG_synthase_C
- BG616_04050 (OEI73421.1): iron siderophore-binding protein. predicted role: transport
- BG616_04055 (OEI73422.1): iron ABC transporter. predicted role: transport
- BG616_04060 (OEI73423.1): iron ABC transporter permease. predicted role: transport
- BG616_04065 (OEI73424.1): isomerase
- BG616_04070 (OEI73425.1): NAD(P)H nitroreductase. predicted role: biosynthetic, additional; domains PF00881
- BG616_04075 (OEI73426.1): YfhD family protein
- BG616_04080 (OEI73427.1): YfhE family protein
- BG616_04085 (OEI73428.1): TIGR01777 family protein. predicted role: biosynthetic, additional
- BG616_04090 (OEI73429.1): recombination regulator RecX
- BG616_04095 (OEI73430.1): hypothetical protein
- BG616_04100 (OEI73431.1): MFS transporter. predicted role: transport
- BG616_04105 (OEI73432.1): small, acid-soluble spore protein K
- BG616_04110 (OEI73433.1): hypothetical protein
- BG616_04115 (OEI73434.1): hypothetical protein
- BG616_04120 (OEI73435.1): hypothetical protein
- BG616_04125 (OEI73436.1): alpha/beta hydrolase. predicted role: biosynthetic, additional; domains PF00561, Abhydrolase_6
- BG616_04130 (OEI73437.1): glycosyltransferase. predicted role: biosynthetic, additional; domains Glycos_transf_2
- BG616_04135: hypothetical protein
- BG616_04140 (OEI73438.1): hypothetical protein
- BG616_04145 (OEI76593.1): A/G-specific adenine glycosylase
- BG616_04150 (OEI73439.1): hypothetical protein
- BG616_04155 (OEI73440.1): enoyl-[acyl-carrier-protein] reductase. predicted role: biosynthetic, additional; domain order PKS_KR
- BG616_04160 (OEI73441.1): spore protein
- BG616_04165 (OEI76594.1): hypothetical protein
- BG616_04170 (OEI73442.1): hypothetical protein
- BG616_04175 (OEI73443.1): multidrug ABC transporter ATP-binding protein. predicted role: transport
- BG616_04180 (OEI73444.1): hypothetical protein
- BG616_04185 (OEI73445.1): glutamate-1-semialdehyde aminotransferase. predicted role: biosynthetic, additional; domain order Aminotran_3
- BG616_04190 (OEI73446.1): peroxiredoxin. predicted role: biosynthetic, additional